Vitamin K 3
Caenorhabditis elegans, Comparative Toxicogenomics Database, MeSH D024483

Vitamin K 3 results in increased activity of promoter:
- gst-4 (PMID 21765926)

Interactions in context:
- DHS-21 protein results in increased metabolism of Vitamin K 3 (PMID 21300042)
